a plastoquinol (cpd43497) in ModelSEED biochemistry

Formed in:
- 15-cis-Phytoene + 2 a plastoquinone <=> 9,15,9'-tricis-zeta-Carotene + 2 a plastoquinol (rxn49945)
- 2 H2O + 4 Sulfur-Acceptors + 2 a plastoquinone <=> O2 + 2 a plastoquinol (rxn50499)
- NADH [inside] + 2 H+ [inside] + a plastoquinone [inside] <=> NAD [inside] + H+ [outside] + a plastoquinol [inside] (rxn51569)
- NADPH [inside] + 2 H+ [inside] + a plastoquinone [inside] <=> NADP [inside] + H+ [outside] + a plastoquinol [inside] (rxn51570)
- 15-cis-Phytoene + a plastoquinone <=> 15,9'-dicis-Phytofluene + a plastoquinol (rxn52225)
- 15,9'-dicis-Phytofluene + a plastoquinone <=> 9,15,9'-tricis-zeta-Carotene + a plastoquinol (rxn52226)
- H2O + L-Amino acid + a plastoquinone <=> NH3 + a 2-oxocarboxylate + a plastoquinol (rxn53402)
- H2O + L-Arginine + a plastoquinone <=> NH3 + 2-Oxo-5-guanidinopentanoate + a plastoquinol (rxn53403)
- 6 H+ [inside] + 2 reduced [2Fe-2S]-[ferredoxin] [inside] + a plastoquinone [inside] <=> 4 H+ [outside] + 2 oxidized [2Fe-2S]-[ferredoxin] [inside] + a plastoquinol [inside] (rxn56362)
Consumed in:
- 2 H+ [inside] + 2 Oxidized plastocyanin [inside] + a plastoquinol [inside] <=> 4 H+ [outside] + 2 Reduced plastocyanin [inside] + a plastoquinone [inside] (rxn49458)